Organism: Homo sapiens
Assembly: Heterotetramer

Components:
- NXF5 (Nuclear RNA export factor 5, UniProt Q9H1B4), 2 copies
- NXT2 (NTF2-related export protein 2, UniProt Q9NPJ8), 2 copies

Evidence: biological system reconstruction evidence based on paralogy evidence used in manual assertion (ECO:0005546)

Complex: NXF5-NXT2 mRNA nuclear export factor complex
Complex Portal accession: CPX-2549

Mediates the export of bulk mRNA through direct interactions with both the mRNA cargo and nuclear pore proteins that contain characteristic phenylalanine-glycine repeating sequence motifs (FG-nucleoporins or FG-nups). Also facilitates the export of unspliced retroviral genomic RNA from simple type-D retro-viruses such as SRV-1 that contains a constitutive transport element (CTE), a cis-acting 2-fold symmetric RNA stem–loop motif.

Properties: Two copies of the NXF5-NXT2 heterodimer form an intimate domain-swapped dimer in which the linkers between the NXF5 RRM LRR and NTF2-like RNA binding motifs interact with NXT2, generating a 2-fold symmetric flat platform in which the NXT2 RNA-binding motif NFT2 is aligned with those from NXF5. The FG nucleoporin binding sites are also placed in a structurally compatible location with respect to the proposed RNA binding surface.

Gene Ontology: mRNA binding (GO:0003729); nucleus (GO:0005634); mRNA export from nucleus (GO:0006406); nuclear RNA export factor complex (GO:0042272)